microRNA: hsa-miR-519d-5p
Species: Homo sapiens
Database: miRTarBase
Content: experimentally tested microRNA to target interactions; genes are those of the organism named

Weak evidence from HITS-CLIP, PMID 19536157 (20):
- MN1 (MN1 proto-oncogene, transcriptional regulator)
- ERP44 (endoplasmic reticulum protein 44)
- FAM20B (FAM20B glycosaminoglycan xylosylkinase)
- SPATS2 (spermatogenesis associated serine rich 2)
- ZNF398 (zinc finger protein 398)
- ATF5 (activating transcription factor 5)
- NCS1 (neuronal calcium sensor 1)
- OSTM1 (osteoclastogenesis associated transmembrane protein 1)
- EPHB4 (EPH receptor B4)
- SLC24A2 (solute carrier family 24 member 2)
- MBTPS2 (membrane bound transcription factor peptidase, site 2)
- LGSN (lengsin, lens protein with glutamine synthetase domain)
- SKA1 (spindle and kinetochore associated complex subunit 1)
- KLHL11 (kelch like family member 11)
- SERINC1 (serine incorporator 1)
- ARL4D (ARF like GTPase 4D)
- IL5 (interleukin 5)
- ADAM17 (ADAM metallopeptidase domain 17)
- HEATR5A (HEAT repeat containing 5A)
- CYB561D1 (cytochrome b561 family member D1)

Weak evidence from HITS-CLIP, PMID 23313552 (2):
PLEKHA8, ATP1B3

Weak evidence from HITS-CLIP, PMID 23824327 (64):
TBC1D13, ZDHHC5, CFAP65, NIFK, CEP70, PDE1A, CHST3, VPS45, TOMM40, BSPRY, UNC45B, LMBR1, CIMIP2B, FGFR1OP2, ZDHHC23, RCAN1, NANOS1, SGCD, CCNF, HJV, TENT5B, DEPTOR, NIBAN1, SERPING1, REPS2,
ZNF99, SCUBE3, PRR13, SMCR8, GUF1, LPCAT3, PTGDR2, ZNF800, GRIN2B, GATAD1, CDK9, FXN, DAAM1, ATXN7, INKA2, C8orf44-SGK3, POLR3A, APOBEC3A, TIMM10, RORB, NOTCH2, NOTCH1, DNAJA4, ZNF275, SGK3,
TEX9, SLC22A3, CACNA1A, MYO5A, STON2, CSRP1, RAB4A, CEMIP2, RBM12B, NPHP3, ABRAXAS2, ERVMER34-1, VCAM1, CERT1

Weak evidence from HITS-CLIP, PMID 27418678 (2):
POU2F1, NCOA1

Weak evidence from HITS-CLIP, PMID 28735896 (1):
ZNF248

Weak evidence from PAR-CLIP, HITS-CLIP, PMID 21572407 (1):
MYADM

Weak evidence from PAR-CLIP, PMID 20371350 (5):
- ITGA9 (integrin subunit alpha 9)
- ZNF616 (zinc finger protein 616)
- TENT4A (terminal nucleotidyltransferase 4A)
- ARPP19 (cAMP regulated phosphoprotein 19)
- FRMPD4 (FERM and PDZ domain containing 4)

Weak evidence from PAR-CLIP, PMID 21572407 (9):
- RPL32 (ribosomal protein L32)
- NFIA (nuclear factor I A)
- DAPK2 (death associated protein kinase 2)
- TRIM37 (tripartite motif containing 37)
- ZNF117 (zinc finger protein 117)
- TMOD2 (tropomodulin 2)
- CDC23 (cell division cycle 23)
- CLIC4 (CLIC family member 4)
- ROCK2 (Rho associated coiled-coil containing protein kinase 2)

Weak evidence from PAR-CLIP, PMID 22012620 (15):
- GIGYF2 (GRB10 interacting GYF protein 2)
- KDM3B (lysine demethylase 3B)
- CCDC140 (CCDC140 long non-coding RNA)
- AGK (acylglycerol kinase)
- EIF6 (eukaryotic translation initiation factor 6)
- TANGO2 (transport and golgi organization 2 homolog)
- PTGER3 (prostaglandin E receptor 3)
- TMEM105 (TMEM105 long non-coding RNA)
- AFF4 (ALF transcription elongation factor 4)
- HOXA13 (homeobox A13)
- SOD2 (superoxide dismutase 2)
- EPHX4 (epoxide hydrolase 4)
- SDR16C5 (short chain dehydrogenase/reductase family 16C member 5)
- GARIN1A (golgi associated RAB2 interactor 1A)
- SERPINE1 (serpin family E member 1)

Weak evidence from PAR-CLIP, PMID 23446348 (5):
- NR2F6 (nuclear receptor subfamily 2 group F member 6)
- CREB1 (cAMP responsive element binding protein 1)
- UBE2G2 (ubiquitin conjugating enzyme E2 G2)
- TXNIP (thioredoxin interacting protein)
- PAFAH1B2 (platelet activating factor acetylhydrolase 1b catalytic subunit 2)

Weak evidence from PAR-CLIP, PMID 23708386 (2):
GFER, NUP54

Weak evidence from PAR-CLIP, PMID 24398324 (2):
PCMTD2, ZNF791

Weak evidence from PAR-CLIP, PMID 26701625 (4):
GINS3, VGLL2, B4GALT2, C2CD4C

Weak evidence from PAR-CLIP, PMID 27292025 (9):
- CAB39 (calcium binding protein 39)
- EPHA6 (EPH receptor A6)
- IL6R (interleukin 6 receptor)
- KNTC1 (kinetochore associated 1)
- MPHOSPH9 (M-phase phosphoprotein 9)
- PCBD2 (pterin-4 alpha-carbinolamine dehydratase 2)
- POLM (DNA polymerase mu)
- SLC38A9 (solute carrier family 38 member 9)
- TAPBP (TAP binding protein)
